Caption: Methionine metabolism pathway and innate immunity
Paper: A Review of the Prospective Effects of Methadone on Peripheral Neuropathic Pain in Diabetic Patients. Javad Poursamimi, et al. ScientificWorldJournal. 2025;2025(NA). PMC11986196, F3
Pathway figure: Review of the Prospective Effects of Methadone on Peripheral Neuropathic Pain in Diabetic Patients
